Silver Nitrate
Oncorhynchus mykiss, Comparative Toxicogenomics Database, MeSH D012835

Silver Nitrate results in increased expression of mRNA:
- AHR, C4B, CBR1, GLUD1, GNRH1, GPR4, IL1B, LGALS9, LHCGR, MSTN, MX2, NOS2A, NR3C1, OTOMP, PPARG, PRLR, RHO, RPS6, SLC2A4, SLC34A2, TNF, TP53, UCN (PMID 22727896)

Silver Nitrate results in decreased expression of mRNA:
- ACTB, ATP1A2, CYP2K4, GCK, GH1, ID2, NGB1, PCK2, SLC2A1 (PMID 22727896)

Silver Nitrate results in decreased activity of protein:
- G6PD (PMID 23363574)
